Organism: Arabidopsis_thaliana
Source: GreenCells
Tissue: cotyledon

Published markers (4):
- AT1G80080: TMM; https://doi.org/10.1016/j.molp.2020.06.010
- AT3G24140: FAMA; https://doi.org/10.1016/j.molp.2020.06.010
- AT3G26744: SCRM?; https://doi.org/10.1016/j.molp.2020.06.010
- AT5G38410: RBCS; https://doi.org/10.1126/sciadv.abg8466

Cell type: Guard cell, cotyledon
